ctslb (ZFIN:ZDB-GENE-980526-285)
Organism: Danio rerio
Type: Gene Ontology causal activity model

Other statements:
- ctslb (located in extracellular region) [direct assay: PMID 11748832]